Protein-with-sequence-SGVTFQGKFKK (cpd27987) in ModelSEED biochemistry

Synonyms: a protein with sequence SGVTFQGKFKK

MetaCyc Protein-with-sequence-SGVTFQGKFKK

Consumed in:
- Protein-with-sequence-SGVTFQGKFKK <=> Protein-with-sequence-GKFKK + Protein-with-sequence-SGVFTQ (rxn21433, EC 3.4.22.69)
- H2O + Protein-with-sequence-SGVTFQGKFKK <=> Protein-with-sequence-GKFKK + Protein-with-sequence-SGVFTQ (rxn44050, EC 3.4.22.69)